SdhR2 regulon
Desulfuromonas acetoxidans DSM 684, RegPrecise 3

Biological process: Tricarboxylic acid cycle
Regulator family: GntR/Others
Regulator locus tag: Dace_1458
Regulog: SdhR2 - Desulfuromonadales
Regulator type: Transcription factor
Size: 31 genes in 9 operons
Method: comparative genomics reconstruction; positions are relative to the first gene's start codon

Regulated operons:
Operon acnB
  Site: TCGTATACAGTACACAG at -130 (score 5.3)
  acnB (Dace_0315): Aconitate hydratase 2 (EC 4.2.1.3) / 2-methylisocitrate dehydratase (EC 4.2.1.99)
Operon Glov_3720-Dace_0150
  Site: TTGCATATTGTATACAA at -113 (score 5.9)
  Glov_3720 (Dace_0149): 2-oxoglutarate oxidoreductase, alpha subunit (EC 1.2.7.3)
  Dace_0150: 2-oxoglutarate oxidoreductase, beta subunit (EC 1.2.7.3)
Operon gltA
  Site: TAGAATACTGTATACAA at -205 (score 5.6)
  gltA (Dace_0517): Citrate synthase (si) (EC 2.3.3.1)
Operon nuoA-nuoB-nuoC-nuoD-nuoH-nuoI-nuoJ-nuoK-nuoL
  Site: TTGTATACAGTATTCAG at -264 (score 5.9)
  nuoA (Dace_3258): NADH-ubiquinone oxidoreductase chain A (EC 1.6.5.3)
  nuoB (Dace_3257): NADH-ubiquinone oxidoreductase chain B (EC 1.6.5.3)
  nuoC (Dace_3256): NADH-ubiquinone oxidoreductase chain C (EC 1.6.5.3)
  nuoD (Dace_3255): NADH-ubiquinone oxidoreductase chain D (EC 1.6.5.3)
  nuoH (Dace_3254): NADH-ubiquinone oxidoreductase chain H (EC 1.6.5.3)
  nuoI (Dace_3253): NADH-ubiquinone oxidoreductase chain I (EC 1.6.5.3)
  nuoJ (Dace_3252): NADH-ubiquinone oxidoreductase chain J (EC 1.6.5.3)
  nuoK (Dace_3251): NADH-ubiquinone oxidoreductase chain K (EC 1.6.5.3)
  nuoL (Dace_3250): NADH-ubiquinone oxidoreductase chain L (EC 1.6.5.3)
Operon sdhC-sdhA-frdB
  Site: ATGCACACTGTATACAA at -279 (score 5.3)
  sdhC (Dace_1172): Succinate dehydrogenase cytochrome b558 subunit
  sdhA (Dace_1171): Succinate dehydrogenase flavoprotein subunit (EC 1.3.99.1)
  frdB (Dace_1170): Succinate dehydrogenase iron-sulfur protein (EC 1.3.99.1)
Operon sfrB-sfrA
  Site: CTGCATACTGTATACAA at -121 (score 6.2)
  sfrB (Dace_2865): Fe(III) reductase, beta subunit
  sfrA (Dace_2864): Fe(III) reductase, alpha subunit
Operon nuoA-1-nuoB-nuoC-nouD-nuoH-1-Geob_0470-nuoJ-nuoK-nuoL-1-nuoM-1-nuoN-2
  Site: TTGCATACAGTATACTC at -131 (score 5.6)
  nuoA-1 (Dace_3231): NADH ubiquinone oxidoreductase chain A (EC 1.6.5.3)
  nuoB (Dace_3230): NADH-ubiquinone oxidoreductase chain B (EC 1.6.5.3)
  nuoC (Dace_3229): NADH-ubiquinone oxidoreductase chain C (EC 1.6.5.3)
  nouD (Dace_3228): NADH-ubiquinone oxidoreductase chain D (EC 1.6.5.3)
  nuoH-1 (Dace_3227): NADH-ubiquinone oxidoreductase chain H (EC 1.6.5.3)
  Geob_0470 (Dace_3226): NADH-quinone oxidoreductase, chain I
  nuoJ (Dace_3225): NADH-ubiquinone oxidoreductase chain J (EC 1.6.5.3)
  nuoK (Dace_3224): NADH-ubiquinone oxidoreductase chain K (EC 1.6.5.3)
  nuoL-1 (Dace_3223): NADH-ubiquinone oxidoreductase chain L (EC 1.6.5.3)
  nuoM-1 (Dace_3222): NADH-ubiquinone oxidoreductase chain M (EC 1.6.5.3)
  nuoN-2 (Dace_3221): NADH-ubiquinone oxidoreductase chain N (EC 1.6.5.3)
Operon sdhR2
  Site: CTGTATACAGTATACAT at -121 (score 6)
  sdhR2 (Dace_1458): Transcriptional regulator of central carbohydrate metabolism, GntR family
Operon Gura_4160
  Site: ATGTATACTGTATACAG at -108 (score 6)
  Gura_4160 (Dace_1459): K+ transport systems, NAD-binding component
